MNXR170303: reaction in the MetaNetX namespace

Reaction: CO2 (MNXM13) + 3-hydroxyhexane-2,5-dione (MNXM499910) = H(+) (MNXM1) + methylglyoxal (MNXM310) + acetoacetate (MNXM729595)
Mass and charge balanced.
Compounds:
- CO2 (MNXM13; chebi:16526), CO2, charge 0, SMILES O=C=O
- 3-hydroxyhexane-2,5-dione (MNXM499910; chebi:138251), C6H10O3, charge 0, SMILES CC(=O)CC(O)C(C)=O
- H(+) (MNXM1; mnx:PROTON), H, charge 1, SMILES [H+]
- methylglyoxal (MNXM310; chebi:17158), C3H4O2, charge 0, SMILES CC(=O)C=O
- acetoacetate (MNXM729595; chebi:13705), C4H5O3, charge -1, SMILES CC(=O)CC(=O)[O-]

The same reaction in each source database:
- Rhea 54524: methylglyoxal + acetoacetate + H(+) = 3-hydroxyhexane-2,5-dione + CO2
